Tspan4 (MGI:MGI:1928097)
Organism: Mus musculus
Type: Gene Ontology causal activity model

Annotated activities:
- Tspan4 acts causally upstream of or within mitocytosis [PMID 34048705]
- Tspan4 acts causally upstream of or within regulation of mitochondrial membrane potential [PMID 34048705]
- Tspan4 has protein binding; input Cldn11 [PMID 11591653]
Other statements:
- Tspan4 (located in migrasome) [PMID 34048705]